Reaction: 1,2-Diacyl-sn-glycerol(16:1(9Z)/14:0) (MNXM1091519) + (6Z,9Z,12Z)-octadecatrienoyl-CoA (MNXM1104071) = Triacylglycerol (16:1(9Z)/14:0/18:3(6Z,9Z,12Z)) (MNXM1094189) + CoA (MNXM727276)
Not balanced or not checked.
Compounds:
- 1,2-Diacyl-sn-glycerol(16:1(9Z)/14:0) (MNXM1091519; biggM:12dgr1619Z140)
- (6Z,9Z,12Z)-octadecatrienoyl-CoA (MNXM1104071; chebi:57363), C39H60N7O17P3S, charge -4, SMILES CCCCC/C=C\C/C=C\C/C=C\CCCCC(=O)SCCNC(=O)CCNC(=O)[C@H](O)C(C)(C)COP(=O)([O-])OP(=O)([O-])OC[C@H]1O[C@@H](N2C=NC3=C2N=CN=C3N)[C@H](O)[C@@H]1OP(=O)([O-])[O-]
- Triacylglycerol (16:1(9Z)/14:0/18:3(6Z,9Z,12Z)) (MNXM1094189; biggM:tag1619Z140183n6)
- CoA (MNXM727276; chebi:57287), C21H32N7O16P3S, charge -4, SMILES CC(C)(COP(=O)([O-])OP(=O)([O-])OC[C@H]1O[C@@H](N2C=NC3=C2N=CN=C3N)[C@H](O)[C@@H]1OP(=O)([O-])[O-])[C@@H](O)C(=O)NCCC(=O)NCCS

The same reaction in each source database:
- BiGG: Coenzyme A + Triacylglycerol (16:1(9Z)/14:0/18:3(6Z,9Z,12Z)) = Gamma-linolenoyl-CoA + 1,2-Diacyl-sn-glycerol(16:1(9Z)/14:0)

Names: Acyl-CoA: diacylglycerol acyltransferase (16:1(9Z)/14:0/18:3(6Z,9Z,12Z))

Source identifiers: BiGG ACOADAGAT_HDE_MYRS_GLNA_c
MetaNetX MNXR154283
